Organism: Rattus norvegicus
Source: PhosphoSitePlus regulatory sites

Modified sites with a known effect (1):
- K197 acetylation: KSKEYFSkQK_____ | domain 1-cysPrx_C | process: apoptosis, inhibited | PMID 30046381

Protein: Prdx1 (peroxiredoxin 1)
Protein type: EC 1.11.1.15; Nuclear receptor co-regulator; Oxidoreductase
UniProt: Q63716
